Published model iMP429_fixed: COA SYNTHESIS
Organism: an organism that the file does not name
1 reaction and 1 gene.
The model file names no subsystems; reactions are grouped by the subsystem or pathway that their identifiers have in BiGG, VMH, KEGG or MetaCyc, so a group may be only a fragment of its pathway.

reaction | equation | compartment | EC | gene rule | PMID
PTPAT: pantetheine phosphate adenylyltransferase | ATP(4-) + H+ + Pantetheine 4'-phosphate ⇌ Dephospho-CoA + Diphosphate | cytosol | - | stu1648 | -